# gas vesicle minor protein
KEGG ortholog K23263
Symbol: gvpC

Functional classification:
- KEGG Orthology (KO) > Not Included in Pathway or Brite > Unclassified: signaling and cellular processes > Structural proteins

References:
- Halladay JT et al. The rightward gas vesicle operon in Halobacterium plasmid pNRC100: identification of the gvpA and gvpC gene products by use of antibody probes and genetic analysis of the region downstream of gvpC. J Bacteriol 175:684-92 (1993) PMID:8423144
